MetaCyc pathway class: 2-Oxobutanoate Degradation

ModelSEED biochemistry holds 8 reactions in this class.

Broader classes: Carboxylate Degradation; Degradation/Utilization/Assimilation

Pathways whose reactions all fall in this class (3):
- 2-oxobutanoate degradation I (5 reactions)
- 2-oxobutanoate degradation II (3 reactions)
- propanoyl CoA degradation I (4 reactions)